Ortholog: 2-phosphoxylose phosphatase
KEGG ortholog K21403
Symbol: PXYLP1
EC: 3.1.3.-

## Functional classification
KEGG Orthology (KO) > Not Included in Pathway or Brite > Unclassified: metabolism > Enzymes with EC numbers

## Genes in model organisms
Homo sapiens (human): PXYLP1
Mus musculus (house mouse): Pxylp1
Drosophila melanogaster (fruit fly): CG15385
Caenorhabditis elegans (nematode): ZK792.1
Rattus norvegicus (rat): Pxylp1
Danio rerio (zebrafish): pxylp1

## References
Koike T et al. Identification of phosphatase that dephosphorylates xylose in the glycosaminoglycan-protein linkage region of proteoglycans. J Biol Chem 289:6695-708 (2014) doi:10.1074/jbc.M113.520536
